Alternate Carbon, Ribose Metabolism in Pseudomonas putida KT2440
Subsystem of iJN1463, a genome-scale metabolic model of Pseudomonas putida KT2440. It holds 5 reactions and 5 genes.

1. Phosphopentomutase (PPM), EC 5.4.2.7, 5.4.2.2
   Alpha-D-Ribose 1-phosphate ⇌ Alpha-D-Ribose 5-phosphate  (cytosol)
   Genes: cpsG or algC

2. Phosphoribosylpyrophosphate synthetase (PRPPS), EC 2.7.6.1
   ATP + Alpha-D-Ribose 5-phosphate ⇌ AMP + H+ + 5-Phospho-alpha-D-ribose 1-diphosphate  (cytosol)
   Genes: prs

3. Ribose 1-phosphokinase (R1PK)
   ATP + Alpha-D-Ribose 1-phosphate → ADP + H+ + D-Ribose 1,5-bisphosphate  (cytosol)

4. Ribose-1,5-bisphosphokinase (R15BPK), EC 2.7.4.23
   ATP + D-Ribose 1,5-bisphosphate → ADP + 5-Phospho-alpha-D-ribose 1-diphosphate  (cytosol)
   Genes: phnN

5. Ribokinase (RBK), EC 2.7.1.15
   ATP + D-Ribose → ADP + H+ + Alpha-D-Ribose 5-phosphate  (cytosol)
   Genes: rbsK

Genes: cpsG, algC, prs, phnN, rbsK